ARHGEF39 (Homo sapiens): relations recorded in Comparative Toxicogenomics Database
This database curates links between chemicals and genes. Its gene-to-gene pairs are inferred by rule, often only because both genes are linked to the same chemical, so the cited papers may not show a direct effect.

ARHGEF39 has its expression controlled by ESR2.
ARHGEF39 is affected by 17beta-estradiol [PMID 20404318]; 2,2',4,4'-Tetrabromodiphenyl ether [PMID 19095052]; 2,3,7,8-tetrachlorodibenzodioxine [PMID 29704546]; CH-223191 [PMID 29704546]; N-Nitrosopyrrolidine [PMID 32234424]; Resveratrol [PMID 23557933]; aristolochic acid A [PMID 33212167]; benzo[a]pyrene [PMID 26238291]; benzo[a]pyrene diol epoxide I [PMID 26238291]; bisphenol A [PMID 31601247]; calcitriol [PMID 21592394]; copper(II) sulfate [PMID 19549813]; coumestrol [PMID 19167446]; cyclosporin A [PMID 21632981]; dioxygen [PMID 26516004]; ethyl methanesulfonate [PMID 23649840]; formaldehyde [PMID 23649840]; fulvestrant [PMID 31601247]; hydrogen peroxide [PMID 20044591]; irinotecan [PMID 18927307]; leflunomide [PMID 28988120]; methyl methanesulfonate [PMID 23649840]; methylmercury chloride [PMID 28001369]; ozone [PMID 35430440]; paracetamol [PMID 29067470, 33387578].
ARHGEF39 is affected by perfluorononanoic acid [PMID 32588087]; silicon dioxide [PMID 23806026]; sodium arsenite [PMID 29301061, 34032870]; sulforaphane [PMID 31838189]; sunitinib [PMID 31533062]; testosterone [PMID 21592394]; trichostatin A [PMID 28542535]; valproic acid [PMID 28001369].